Fructose and mannose metabolism in Plasmodium falciparum 3D7
Subsystem of iAM_Pf480, a genome-scale metabolic model of Plasmodium falciparum 3D7. It holds 3 reactions and 3 genes.
The model file names no subsystems; reactions are grouped by the subsystem or pathway that their identifiers have in BiGG, VMH, KEGG or MetaCyc, so a group may be only a fragment of its pathway.

1. GDP-L-fucose synthase (GFUCS), EC 1.1.1.271
   GDP-4-dehydro-6-deoxy-D-mannose + H+ + NADPH => GDP-L-fucose + NADP+  (cytosol)
   Genes: FS [PF3D7_1014000]

2. Mannose 1 phosphate guanylyltransferase (MAN1PT), EC 2.7.7.13
   GTP + H+ + D-Mannose 1-phosphate => GDP-D-mannose + Diphosphate  (cytosol)
   Genes: PF3D7_1420900

3. Aldehyde Reductase (RE1342C), EC 1.1.1.21
   D-Glucose + H+ + NADH => NAD+ + D-Sorbitol  (cytosol)
   Genes: PF3D7_1364600

Genes: FS, PF3D7_1420900, PF3D7_1364600